A lipid-related gene of Macaca mulatta (LIPID MAPS Proteome Database).

Similarity: Belongs to the cytochrome P450 family.
KEGG pathways: C21-Steroid hormone biosynthesis, progesterone => corticosterone/aldosterone; C21-Steroid hormone biosynthesis, progesterone => cortisol/cortisone; Metabolic pathways; Steroid hormone biosynthesis
GO function: heme binding (IEA); iron ion binding (IEA); monooxygenase activity (IEA); oxidoreductase activity, acting on paired donors, with incorporation or reduction of molecular oxygen (IEA)
GO component: mitochondrion (IEA)
Domains: Cytochrome P450; Cytochrome P450, conserved site; Cytochrome P450, mitochondrial

The entry described above is CYP11B2, cytochrome P450, family 11, subfamily B, polypeptide 2 (Macaca mulatta).